# 20-OH-Leukotriene B4
KEGG compound C04853
Also called: 20-OH-LTB4; 20-Hydroxy-leukotriene B4; (6Z,8E,10E,14Z)-(5S,12R)-5,12,20-Trihydroxyeicosa-6,8,10,14-tetraenoate; (6Z,8E,10E,14Z)-(5S,12R)-5,12,20-Trihydroxyicosa-6,8,10,14-tetraenoate

Properties
  Formula: C20H32O5
  Exact mass: 352.2250
  Mol weight: 352.46

Reactions
  Leukotriene B4 + [Reduced NADPH---hemoprotein reductase] + Oxygen <=> 20-OH-Leukotriene B4 + [Oxidized NADPH---hemoprotein reductase] + H2O (R03866, EC 1.14.14.94)
  20-OH-Leukotriene B4 <=> 20-COOH-Leukotriene B4 (R04616)

Pathways
  Arachidonic acid metabolism (map00590)

Classification
  Lipids > FA  Fatty acyls > FA03 Eicosanoids > FA0302 Leukotrienes

Cross-references
  PubChem: 7409
  ChEBI: 15646
  LIPIDMAPS: LMFA03020018
  NIKKAJI: J381.079H
